A compound

[Properties]
  Formula: C12H20O3
  Exact mass: 212.1412
  Mol weight: 212.28

[Classification]
  Lipids > FA  Fatty acyls > FA02 Octadecanoids > FA0202 Jasmonic acids

The compound described above: Cucurbic acid
KEGG compound C08482

[Cross-references]
  CAS: 58240-50-9
  PubChem: 10675
  ChEBI: 18446
  LIPIDMAPS: LMFA02020013
  KNApSAcK: C00001305
  NIKKAJI: J40.306G
